Possible Homo sapiens genes, matched automatically to the figure's text: SERPINB6, NECTIN1, NR1I2, ATP6AP2, ZNF346, NPR1, SARDH, SRL

Caption: Plant root and shoot defense initiation mechanism. (A) The mechanisms underlying induced systemic resistance (ISR) and systemic acquired resistance (SAR) involve distinct yet interconnected pathways. (B) Systemic acquired resistance represents an immune state established throughout the plant following local infection. SAR is primarily activated through the salicylic acid (SA) signaling pathway, endowing the plant with enhanced resistance to subsequent pathogen infections. (C) Induced systemic resistance is an immune response triggered by beneficial microbes or chemical substances perceived by the plant’s roots. This response is activated through signaling pathways mediated by plant hormones such as jasmonic acid (JA) and ethylene (ET), strengthening the plant’s defense against a broad spectrum of pathogens. Abbreviations: EIN3, Ethylene Insensitive 3; JAZ, Jasmonate Zim-Domain Protein; PAMPs, pathogen-associated molecular patterns; PRRs, pattern recognition receptors; JA, jasmonic acid; ET, ethylene; PRs, pathogenesis-related proteins; SA, salicylic acid; NPR1, non-race-specific disease resistance 1
Paper: Phosphatases: Decoding the Role of Mycorrhizal Fungi in Plant Disease Resistance. Li Chen, et al. Int J Mol Sci. 2024 Sep;25(17). PMC11395649, F3
Pathway figure: Plant root and shoot defense initiation mechanism
